# Q4KN81
Organism: Mus musculus

Ligands in cell-cell communication lists:
B2m (Beta-2-microglobulin): listed by OmniPath ligrecextra; PMID 11169396, 28636952, 33961781, 20483783
Calr (Calreticulin): listed by OmniPath ligrecextra; PMID 32196115